Pathway: 7,8-dihydroneopterin triphosphate biosynthesis
Organism: Nitrosomonas europaea (strain ATCC 19718 / CIP 103999 / KCTC 2705 / NBRC 14298)

Class: Cofactor biosynthesis

Sub-pathway: 7,8-dihydroneopterin triphosphate from GTP
Step 1 of 1: GTP cyclohydrolase FolE2, gene folE2 (NE1163), UniProt Q82VD1, EC 3.5.4.16
  GTP + H2O = 7,8-dihydroneopterin 3'-triphosphate + formate + H(+) [RHEA:17473]
  Evidence for the pathway: by sequence model
